# 1,3,5-Triphenylcyclohexane
KEGG compound C15437

Properties:
  Formula: C24H24
  Exact mass: 312.1878
  Mol weight: 312.4474

Cross-references:
  PubChem: 17396434
  ChEBI: 79936
  NIKKAJI: J250.701C
